A human signalling or metabolic network element (an asterisk marks a variant)

[Definition]
Actin(monomeric) == PFN1 -> Actin(filamentous)

[Steps]
1. Actin(monomeric) (ACTB, ACTG1) forms a complex with PFN1.
2. PFN1 activates Actin(filamentous) (ACTB, ACTG1).

[Genes]
ACTB; actin beta (GeneID 60)
ACTG1; actin gamma 1 (GeneID 71)
PFN1; profilin 1 (GeneID 5216)

This network is Actin polymerization.
KEGG network element N01161, Homo sapiens
Type: Reference

[Network maps]
Cytoskeleton in neurons (nt06541)
Amyotrophic lateral sclerosis (nt06464)

[Pathways]
Regulation of actin cytoskeleton (hsa04810)

[References]
Pinto-Costa R and Sousa MM. Profilin as a dual regulator of actin and microtubule dynamics. Cytoskeleton (Hoboken) 77:76-83 (2020) doi:10.1002/cm.21586
Krishnan K and Moens PDJ. Structure and functions of profilins. Biophys Rev 1:71-81 (2009) doi:10.1007/s12551-009-0010-y
Funk J et al. Profilin and formin constitute a pacemaker system for robust actin filament growth. Elife 8:e50963 (2019) doi:10.7554/eLife.50963
Ono S. The role of cyclase-associated protein in regulating actin filament dynamics - more than a monomer-sequestration factor. J Cell Sci 126:3249-58 (2013) doi:10.1242/jcs.128231
